Para-aminosalicylate
KEGG drug group DG01873

Class
Antibacterial
DG01966  Antitubercular

Members
D03368  Calcium para-aminosalicylate (JP19)  <JP>
D01643  Aluminoparaaminosalicylate calcium hydrate (JAN)  <JP>
